Pathway: Amino-acid degradation
Organism: Escherichia coli O6:H1 (strain CFT073 / ATCC 700928 / UPEC)

Class: Amino-acid degradation

Member: Glutarate 2-hydroxylase, gene glaH (c3207), UniProt Q8FES6, EC 1.14.11.64
  glutarate + 2-oxoglutarate + O2 => (S)-2-hydroxyglutarate + succinate + CO2 [RHEA:13821]
  Cofactors: Fe(2+)
  Function: Acts as an alpha-ketoglutarate-dependent dioxygenase catalyzing hydroxylation of glutarate (GA) to L-2-hydroxyglutarate (L2HG). Functions in a L-lysine degradation pathway that proceeds via cadaverine, glutarate and L-2-hydroxyglutarate.
  Evidence for the pathway: by sequence model
Member: Gamma-aminobutyraldehyde dehydrogenase, gene patD (c1869), UniProt Q8FHK7, EC 1.2.1.19, 1.2.1.-
  4-aminobutanal + NAD(+) + H2O => 4-aminobutanoate + NADH + 2 H(+) [RHEA:19105]
  5-aminopentanal + NAD(+) + H2O => 5-aminopentanoate + NADH + 2 H(+) [RHEA:61632]
  Function: Catalyzes the oxidation 4-aminobutanal (gamma-aminobutyraldehyde) to 4-aminobutanoate (gamma-aminobutyrate or GABA). This is the second step in one of two pathways for putrescine degradation, where putrescine is converted into 4-aminobutanoate via 4-aminobutanal. Also functions as a 5-aminopentanal dehydrogenase in a a L-lysine degradation pathway to succinate that proceeds via cadaverine, glutarate and L-2-hydroxyglutarate.
  Evidence for the pathway: by sequence model
